# REEP1
Organism: Homo sapiens
Identifier: Q9H902
Protein name: Receptor expression-enhancing protein 1

Regulation collected from pathway and interaction resources:
- Signalling regulators without a cited paper, each acts on REEP1: PRKAA2 [PhosphoSite]
- Phosphorylation at Ser152 by PRKAA2 [PhosphoSite]

Intercellular roles and location: intracellular, transmembrane